MNXR132663: reaction in the MetaNetX namespace

Reaction: CTP + H2O = CDP + phosphate
Not balanced or not checked.
Compounds:
- CTP (MNXM1103718; chebi:37563), C9H12N3O14P3, charge -4, SMILES NC1=NC(=O)N([C@@H]2O[C@H](COP(=O)([O-])OP(=O)([O-])OP(=O)([O-])[O-])[C@@H](O)[C@H]2O)C=C1
- H2O (WATER; mnx:WATER), H2O, charge 0, SMILES [H]O[H]
- CDP (named as in the source reaction)
- phosphate (MNXM9; chebi:43474), HO4P, charge -2, SMILES [H]OP(=O)([O-])[O-]
EC numbers: 3.1.3; 3.1.3.2 (acid phosphatase); 3.4.24; 3.6.1; 3.6.1.15 (nucleoside-triphosphate phosphatase); 3.6.1.3 (Deleted entry); 3.6.4.13 (RNA helicase)

The same reaction in each source database:
- SABIO-RK 209: H2O + CTP = Phosphate + CDP
